(2S,2'S)-Oscillol (cpd14990) in ModelSEED biochemistry

formula C40H56O4, charge 0, mass 600.0; SMILES CC(/C=C/C=C(C)/C=C/C=C(C)/C=C/[C@H](O)C(C)(C)O)=C\C=C\C=C(C)\C=C\C=C(C)\C=C\C=C(C)\C=C\[C@H](O)C(C)(C)O; InChIKey FREWEFHGNSZGSU-WICQBGSZSA-N

KEGG C16274

Formed in:
- Lycopene => (2S,2'S)-Oscillol (rxn07635)
Consumed in:
- (2S,2'S)-Oscillol => (2S,2'S)-Oscillol 2,2'-di(alpha-L-fucoside) (rxn07636)